C5orf22 (chromosome 5 open reading frame 22)
Signalling relations curated in SPIKE. Organism: Homo sapiens.

- Interacts with: ELOF1 (Y2H) [PMID 17145710]; WBP11 (Y2H) [PMID 16189514, 17145710]